arteflene
Type: synthetic organic

Targets:
1.  (pIC50 7.4; plasmodium falciparum hb3; [3H]-hypoxanthine incorporation, measured after 72 hours in culture; PMID 7899802)
2.  (pIC50 7.6; plasmodium falciparum fcr3; [3H]-hypoxanthine incorporation, measured after 48 hours in culture; PMID 7899802)
3.  (pIC50 7.5; plasmodium falciparum w2; [3H]-hypoxanthine incorporation, measured after 72 hours in culture; PMID 7899802)
4.  (pIC50 7.5; plasmodium falciparum k1; [3H]-hypoxanthine incorporation, measured after 48 hours in culture; PMID 7899802)
5.  (pIC50 7.7; plasmodium falciparum w2; [3H]-hypoxanthine incorporation, measured after 48 hours in culture; PMID 7899802)
6.  (pIC50 7.5; plasmodium falciparum hb3; [3H]-hypoxanthine incorporation, measured after 48 hours in culture; PMID 7899802)
7.  (pIC50 7.3; plasmodium falciparum nf54; [3H]-hypoxanthine incorporation, measured after 48 hours in culture; PMID 7899802)
8.  (pIC50 7.5; plasmodium falciparum k1; [3H]-hypoxanthine incorporation, measured after 72 hours in culture; PMID 7899802)
9.  (pIC50 7.3; plasmodium falciparum nf54; [3H]-hypoxanthine incorporation, measured after 72 hours in culture; PMID 7899802)
10.  (pIC50 7.7; plasmodium falciparum fcr3; [3H]-hypoxanthine incorporation, measured after 72 hours in culture; PMID 7899802)